Pathway figure: Antagonist Antibodies to PD-1 and B7-H1 (PD-L1) in the Treatment of Advanced Human Cancer
Paper: Antagonist Antibodies to PD-1 and B7-H1 (PD-L1) in the Treatment of Advanced Human Cancer. Mario Sznol, et al. Clin Cancer Res. ;19(5):1021-1034. PMC3702373, F1

Caption: Ligation of T-cell PD-1 by B7-H1 on APC leads to the formation of PD-1/TCR microclusters and the subsequent recruitment of SHP2 phosphatases, which dephosphorylate multiple members of the TCR signaling pathway. This abrogates downstream effects of T-cell activation, including cytokine production, cell-cycle progression, and the expression of survival proteins. By preventing T-cell activation, PD-1 signaling contributes to the maintenance of tolerance to self-antigens and prevents immune-mediated damage of healthy tissue during the resolution of infection and other inflammatory responses.
